MNXR180264: TR_met60_c_m

Reaction: trans-5-O-(4-coumaroyl)-D-quinate [side 1] = trans-5-O-(4-coumaroyl)-D-quinate [side 2]
Mass and charge balanced. Transport between compartments.

The same reaction in each source database:
- ModelSEED rxn33069 (TR_met60_c_m): p-Coumaroyl quinic acid [inside] = p-Coumaroyl quinic acid [outside]
- ModelSEED rxn33071 (TR_met60_c_r): p-Coumaroyl quinic acid [inside] = p-Coumaroyl quinic acid [outside]
